Text mining of the figure suggests these Homo sapiens genes: WDTC1, MAPK1, MAPK3, MAPK11, MAPK12, MAPK13, MAPK14, MAPK8, MAPK9, MAPK10, NFKB1, FOS, FOSB, JUN, JUNB, JUND, IL1A, IL1B, IL6, TNF, TGFB1, TGFB2, TGFB3, MMP1, MMP2, MMP3, MMP7, MMP8, MMP9, MMP10, MMP11, MMP12, MMP13, MMP14, MMP15, MMP16, MMP17, MMP19, MMP20, MMP21, MMP23B, MMP24, MMP25, MMP26, MMP27, MMP28, ASPRV1, THEMIS, COL6A1, COL6A2, COL6A3, COL6A5, COL6A6, COL7A1, COL8A1, COL8A2, COL9A1, COL9A2, COL9A3, COL10A1, COL11A1, COL11A2, COL12A1, COL13A1, COL14A1, COL15A1, COL16A1, COL17A1, COL18A1, COL19A1, COL20A1, COL21A1, COL22A1, COL23A1, COL24A1, COL25A1, COL26A1, COL27A1, COL28A1, COL1A1, COL1A2, COL4A1, COL4A2, COL4A3, COL4A4, COL4A5, COL4A6, COL5A1, COL5A2, COL5A3

Caption: Molecular mechanisms involved in skin aging. Internal and external factors generate ROS, which activating the signaling pathway MAPK, NF-κB, and AP-1, involving in cytokines secretion. That affect for ECM remodeling. Collagen and elastic fiber break down, and skin become damaged and wrinkles. ROS results in the oxidation of DNA, lipids and proteins leading to damages in cellular function (created with BioRender.com)
Paper: Skin senescence—from basic research to clinical practice. Natalia Dorf, et al. Front Med (Lausanne). 2024;11(NA). PMC11527680, F2
Pathway figure: Molecular mechanisms involved in skin aging
